A compound

Properties:
* Formula: C6H10O5
* Exact mass: 162.0528
* Mol weight: 162.14

Reactions:
* this compound <=> Pyruvate + (R)-Lactaldehyde (R03081, EC 4.1.2.18)
* D-Fuconate <=> this compound + H2O (R03671, EC 4.2.1.67)

The compound described above: 2-Dehydro-3-deoxy-D-fuconate
KEGG compound C06159

Cross-references:
* PubChem: 8415
* ChEBI: 18104
* NIKKAJI: J2.761.695J
